Curated lipid reactions of one Mycobacterium tuberculosis H37Rv enzyme (SwissLipids):

1. chorismate => isochorismate (RHEA:18986)
2. isochorismate => salicylate + pyruvate (RHEA:27875)
3. chorismate => prephenate (RHEA:13898)

The entry described above is mbtI (Salicylate synthase, P9WFX1), Mycobacterium tuberculosis H37Rv.